MAPK signaling cascade in yeast and plants
Analysis of global gene expression profile of rice in response to methylglyoxal indicates its possible role as a stress signal molecule. Charanpreet Kaur, et al. Front Plant Sci. 2015;6:682. PMC4558467, Figure 5

Schematic representation of MAPK signaling cascade in yeast and plants. Mitogen-activated protein kinase (MAPK) signaling cascade is triggered in yeast in response to MG. A similar pathway is proposed to operate in rice as well in response to MG. The rice counterparts found to be induced by MG application have been shown along with their probe IDs. MG can modify expression of genes either by inducing the signal cascade through sensor proteins or it can directly affect the activity of transcription factor that goes and binds the promoter region at MG-responsive elements (MGRE) and regulate gene expression.

Possible Homo sapiens genes, matched automatically to the figure's text: MAPK1, MAPK14, MAPK11, MAP2K6, MAPK9, MAPK12, MAPK8, MAP2K7, MAP2K4, MAPK3, MAP2K3, MAPK10, MAPK13, MAP2K5
